Ergocalciferol (JP18/USP)
KEGG drug D00187
Also called: Vitamin D2; Calciferol (TN); Drisdol (TN)

## Properties
Formula: C28H44O
Exact mass: 396.3392
Mol weight: 396.65

## Efficacy
Antirachitic, Vitamin D receptor agonist

## Targets
NR1I1 (VDR)

## Pathways of the targets
Endocrine and other factor-regulated calcium reabsorption (hsa04961)
Mineral absorption (hsa04978)

## Class
Gastrointestinal agent
DG01607  Vitamin D derivatives

## Products
ERGOCALCIFEROL (A-S Medication Solutions), ERGOCALCIFEROL (Alembic Pharmaceuticals), ERGOCALCIFEROL (Aphena Pharma Solutions - Tennessee), ERGOCALCIFEROL (Aphena Pharma Solutions - Tennessee), ERGOCALCIFEROL (AvKARE), ERGOCALCIFEROL (Bionpharma), ERGOCALCIFEROL (Bryant Ranch Prepack), ERGOCALCIFEROL (Bryant Ranch Prepack), ERGOCALCIFEROL (Bryant Ranch Prepack), ERGOCALCIFEROL (Bryant Ranch Prepack), ERGOCALCIFEROL (Bryant Ranch Prepack), ERGOCALCIFEROL (Bryant Ranch Prepack), ERGOCALCIFEROL (Chartwell RX), ERGOCALCIFEROL (NuCare Pharmaceuticals), ERGOCALCIFEROL (NuCare Pharmaceuticals), ERGOCALCIFEROL (PD-Rx Pharmaceuticals), ERGOCALCIFEROL (REMEDYREPACK), ERGOCALCIFEROL (St. Mary's Medical Park Pharmacy), ERGOCALCIFEROL (VITAMIN D2) (Advanced Rx Pharmacy of Tennessee), ERGOCALCIFEROL CAPSULES, (Bryant Ranch Prepack), ERGOCALCIFEROL CAPSULES, (Epic Pharma LLC), ERGOCALCIFEROL CAPSULES, (Northwind Pharmaceuticals), ERGOCALCIFEROL CAPSULES, (Proficient Rx LP), ERGOCALCIFEROL CAPSULES, (REMEDYREPACK), ERGOCALCIFEROL CAPSULES, (St. Mary's Medical Park Pharmacy), VITAMIN D (Aphena Pharma Solutions - Tennessee), VITAMIN D (AvPAK), VITAMIN D (Bryant Ranch Prepack), VITAMIN D (DirectRX), VITAMIN D (Golden State Medical Supply), VITAMIN D (Heritage Pharmaceuticals Inc. d/b/a Avet Pharmaceuticals), VITAMIN D (Northwind Pharmaceuticals), VITAMIN D (NuCare Pharmaceuticals), VITAMIN D (PD-Rx Pharmaceuticals), VITAMIN D (Preferred Pharmaceuticals), VITAMIN D (Proficient Rx LP), VITAMIN D (REMEDYREPACK), VITAMIN D (Strides Pharma Science Limited)

## Classification
Anatomical Therapeutic Chemical (ATC) classification > A ALIMENTARY TRACT AND METABOLISM > A11 VITAMINS > A11C VITAMIN A AND D, INCL. COMBINATIONS OF THE TWO > A11CC Vitamin D and analogues > A11CC01 Ergocalciferol
USP drug classification > Electrolytes/Minerals/Metals/Vitamins > Vitamins > Ergocalciferol
Classification of Japanese OTC drugs > Nourishing tonics and health supplements > 39 Vitamin AD based drugs
Risk category of Japanese OTC drugs > Second-class OTC drugs > Inorganic and organic chemicals > Ergocalciferol or Cholecalciferol
Risk category of Japanese OTC drugs > Third-class OTC drugs > Inorganic and organic chemicals > Ergocalciferol
Drug groups > Gastrointestinal agent > DG01607  Vitamin D derivatives
Target-based classification of drugs > Nuclear receptors > Thyroid hormone like receptors > Vitamin D3 like receptor > NR1I1 (VDR)
Drugs listed in the Japanese Pharmacopoeia > Chemicals

## Comment
Same as: C05441
ATC code: A11CC01
Product: D00187<US>
Product (mixture): D08830<JP>

## Cross-references
CAS: 50-14-6
PubChem: 7847255
PDB-CCD: D2V[PDBj]
LigandBox: D00187
NIKKAJI: J1.907K
